EC 2.1.1.7: nicotinate N-methyltransferase

Reaction catalysed:
- nicotinate + S-adenosyl-L-methionine = N-methylnicotinate + S-adenosyl-L-homocysteine
Class: Transferases (EC 2.-.-.-) > Transferring one-carbon groups (EC 2.1.-.-) > Methyltransferases (EC 2.1.1.-)
Rhea reactions: nicotinate + S-adenosyl-L-methionine = N-methylnicotinate + S-adenosyl-L-homocysteine (RHEA:20241)

Swiss-Prot proteins (3 in 3 organisms):
- Arabidopsis thaliana (Mouse-ear cress): NANMT1 (Q9SCP7)
- Glycine max (Soybean) (Glycine hispida): NANMT1 (I1M2U5)
- Oryza sativa subsp. japonica (Rice): NANMT1 (Q6K9X3)
